Pathway: 7,8-dihydroneopterin triphosphate biosynthesis
Organism: Pectobacterium carotovorum subsp. carotovorum (strain PC1)

Class: Cofactor biosynthesis

Sub-pathway: 7,8-dihydroneopterin triphosphate from GTP
Step 1 of 1: GTP cyclohydrolase 1, gene folE (PC1_1670), UniProt C6DEM6, EC 3.5.4.16
  GTP + H2O = 7,8-dihydroneopterin 3'-triphosphate + formate + H(+) [RHEA:17473]
  Evidence for the pathway: by sequence model
